Pathway figure: TLR4 signaling pathway
Paper: Role of Toll-Like Receptor 4 on Osteoblast Metabolism and Function. Ana Alonso-Pérez, et al. Front Physiol. 2018;9:504. PMC5952219, F2
Candidate Homo sapiens genes, from OCR of the figure and alias matching: HMGB1, EDA, IRAK1, IRAK2, TRAF6, RIPK1, TBK1, IRF3, IRF7, MYD88, MAL

Caption: TLR4 signaling pathway. TLR4 activates two different pathways. Both of them share the co-factor (TIR)-domain-containing adapter protein (TIRAP, also known as MAL). In myeloid factor 88 (Myd88)-dependent signaling pathway, Myd88 polymerizes with IL1-receptor-associated kinases (IRAK) 1 and 2, inducing the activation of TNF-receptor-associated factor 6 (TRAF6). This activation boosts the signaling of different kinases like phosphatidylinositol-4,5-biphosphate 3 kinases (PI3K) and mitogen-activated- protein kinases (MAPKs), as well as the activation and transnucleation of Nuclear Factor kappa B (NF-κB). This leads to the production of pro-inflammatory cytokines and inflammatory mediators. Myd88-independent signaling pathway rather than recruit Myd88 it recruits TIR-domain-containing adapter protein inducing interferon-beta (TRIF) and TRIF-related adapter molecule (TRAM). The recruitment activates proteins like TNF-receptor-associated factor 6 (TRAF6), receptor-interacting serine/threonine-protein kinase 1 (RIPK1), and secondarily, TANK binding kinase 1 (TBK1). This elicits the transnucleation of interferon-regulatory factor (IRF) 3 and 7 transcription factors that leads to the production of different inflammatory factors like type I interferons.
